Tetrahydrofolate interconversion in Ruminiclostridium cellulolyticum (strain ATCC 35319 / DSM 5812 / JCM 6584 / H10) (Clostridium cellulolyticum)

Class: One-carbon metabolism

Member: Formate--tetrahydrofolate ligase, gene fhs (Ccel_0018), UniProt B8I3S9, EC 6.3.4.3
  (6S)-5,6,7,8-tetrahydrofolate + formate + ATP = (6R)-10-formyltetrahydrofolate + ADP + phosphate [RHEA:20221]
  Evidence for the pathway: by sequence model
Member: Bifunctional protein FolD, gene folD (Ccel_0604), UniProt B8I761, EC 1.5.1.5, 3.5.4.9
  (6R)-5,10-methylene-5,6,7,8-tetrahydrofolate + NADP(+) = (6R)-5,10-methenyltetrahydrofolate + NADPH [RHEA:22812]
  (6R)-5,10-methenyltetrahydrofolate + H2O = (6R)-10-formyltetrahydrofolate + H(+) [RHEA:23700]
  Evidence for the pathway: by sequence model
Member: Serine hydroxymethyltransferase, gene glyA (Ccel_1680), UniProt B8I2N8, EC 2.1.2.1
  (6R)-5,10-methylene-5,6,7,8-tetrahydrofolate + glycine + H2O = (6S)-5,6,7,8-tetrahydrofolate + L-serine [RHEA:15481]
  Cofactors: pyridoxal 5'-phosphate
  Location: Cytoplasm
  Function: Catalyzes the reversible interconversion of serine and glycine with tetrahydrofolate (THF) serving as the one-carbon carrier. This reaction serves as the major source of one-carbon groups required for the biosynthesis of purines, thymidylate, methionine, and other important biomolecules. Also exhibits THF-independent aldolase activity toward beta-hydroxyamino acids, producing glycine and aldehydes, via a retro-aldol mechanism.
  Evidence for the pathway: by sequence model
